PRKAA1, protein kinase, AMP-activated, alpha 1 catalytic subunit (Macaca mulatta)

Lipid-related gene in the LIPID MAPS Proteome Database (LMP014687). Gene ID 695558. UniProt F7HR74.

Alternate names: protein kinase, AMP-activated, alpha 1 catalytic subunit;
Map Location: chromosome:6
Catalytic Activity: ATP + a protein = ADP + a phosphoprotein.
Similarity: Contains protein kinase domain.
KEGG pathways: Adipocytokine signaling pathway; AMPK signaling pathway; Circadian rhythm; FoxO signaling pathway; Hypertrophic cardiomyopathy (HCM); Insulin signaling pathway; mTOR signaling pathway; Non-alcoholic fatty liver disease (NAFLD); Oxytocin signaling pathway; PI3K-Akt signaling pathway; Regulation of autophagy
GO function: AMP-activated protein kinase activity (IEA); ATP binding (IEA); chromatin binding (IEA); histone serine kinase activity (IEA)
GO process: activation of MAPK activity (IEA); cellular response to glucose starvation (IEA); fatty acid oxidation (IEA); glucose homeostasis (IEA); glucose metabolic process (IEA); lipid biosynthetic process (IEA); negative regulation of apoptotic process (IEA); negative regulation of lipid catabolic process (IEA); negative regulation of TOR signaling (IEA); positive regulation of autophagy (IEA); positive regulation of gene expression (IEA); regulation of circadian rhythm (IEA); response to camptothecin (IEA); response to gamma radiation (IEA); response to hydrogen peroxide (IEA); response to UV (IEA)
GO component: AMP-activated protein kinase complex (IEA); cytoplasm (IEA); nucleus (IEA)
Domains: 5'-AMP-activated protein kinase catalytic subunit alpha-1; KA1 domain/Ssp2 C-terminal domain; Protein kinase domain; Protein kinase, ATP binding site; Protein kinase-like domain; Serine/threonine-protein kinase, active site; Serine/threonine/dual specificity protein kinase, catalytic domain